Curated chemical-gene interactions, Comparative Toxicogenomics Database
Organism: Homo sapiens

The compound binds to protein:
- CYP2C8 (PMID 19445523)

The compound results in decreased activity of protein:
- CYP2C8 (PMID 19445523)

Interactions in context:
- [SLCO1B1 protein co-treated with ABCC2 protein] results in increased transport of the compound (PMID 19628752)
- CYP2C8 protein results in increased oxidation of the compound (PMID 19445523)
- [CYP2C8 protein results in increased oxidation of the compound] which results in decreased activity of CYP2C8 protein (PMID 19445523)
- [CYP2C8 protein results in increased oxidation of the compound] which results in increased alkylation of CYP2C8 protein (PMID 19445523)

Compound: gemfibrozil 1-O-acylglucuronide (MeSH C094370)
